Reaction: 3-(3-Hydroxy-Phenyl)Propionate Hydroxy Derivative (MNXM1091832) + NADP(+) (MNXM5) + H2O (WATER) = 3-(3-hydroxyphenyl)propanoate (MNXM1634) + O2 (MNXM735438) + NADPH (MNXM738702)
Not balanced or not checked.

The same reaction in each source database:
- BiGG: H2O H2O + Nicotinamide adenine dinucleotide phosphate + 3-(3-Hydroxy-Phenyl)Propionate Hydroxy Derivative = 3-(3-hydroxy-phenyl)propionate + H+ + Nicotinamide adenine dinucleotide phosphate - reduced + O2 O2

Names: Hydroxylation of 3- (3-Hydroxyphenyl)Propionate

Source identifiers: BiGG 3HPPPNOHc
MetaNetX MNXR153943
